Organism: Rattus norvegicus (Rat)

Member: Phosphatidylethanolamine N-methyltransferase, gene Pemt, UniProt Q08388, EC 2.1.1.17, 2.1.1.71
  a 1,2-diacyl-sn-glycero-3-phosphoethanolamine + S-adenosyl-L-methionine => a 1,2-diacyl-sn-glycero-3-phospho-N-methylethanolamine + S-adenosyl-L-homocysteine + H(+) [RHEA:11164] PMID:3182818, PMID:3680298, PMID:8344945
  a 1,2-diacyl-sn-glycero-3-phospho-N-methylethanolamine + S-adenosyl-L-methionine => a 1,2-diacyl-sn-glycero-3-phospho-N,N-dimethylethanolamine + S-adenosyl-L-homocysteine + H(+) [RHEA:32735] PMID:3182818, PMID:3680298, PMID:8344945
  a 1,2-diacyl-sn-glycero-3-phospho-N,N-dimethylethanolamine + S-adenosyl-L-methionine => a 1,2-diacyl-sn-glycero-3-phosphocholine + S-adenosyl-L-homocysteine + H(+) [RHEA:32739] PMID:3182818, PMID:3680298, PMID:8344945
  1,2-di-(9Z-octadecenoyl)-sn-glycero-3-phosphoethanolamine + S-adenosyl-L-methionine => 1,2-di-(9Z-octadecenoyl)-sn-glycero-3-phospho-N-methylethanolamine + S-adenosyl-L-homocysteine + H(+) [RHEA:70619] PMID:3182818
  1,2-di-(9Z-octadecenoyl)-sn-glycero-3-phospho-N-methylethanolamine + S-adenosyl-L-methionine => 1,2-di-(9Z-octadecenoyl)-sn-glycero-3-phospho-N,N-dimethylethanolamine + S-adenosyl-L-homocysteine + H(+) [RHEA:46112] PMID:3182818
  1,2-di-(9Z-octadecenoyl)-sn-glycero-3-phospho-N,N-dimethylethanolamine + S-adenosyl-L-methionine => 1,2-di-(9Z-octadecenoyl)-sn-glycero-3-phosphocholine + S-adenosyl-L-homocysteine + H(+) [RHEA:70623] PMID:3182818
  1,2-di-(9Z,12Z-octadecadienoyl)-sn-glycero-3-phosphoethanolamine + S-adenosyl-L-methionine => 1,2-di-(9Z,12Z-octadecadienoyl)-sn-glycero-3-phospho-N-methylethanolamine + S-adenosyl-L-homocysteine + H(+) [RHEA:70739] PMID:3182818
  1,2-di-(9Z,12Z-octadecadienoyl)-sn-glycero-3-phospho-N-methylethanolamine + S-adenosyl-L-methionine => 1,2-di-(9Z,12Z-octadecadienoyl)-sn-glycero-3-phospho-N,N-dimethylethanolamine + S-adenosyl-L-homocysteine + H(+) [RHEA:70743] PMID:3182818
  1,2-di-(9Z,12Z-octadecadienoyl)-sn-glycero-3-phospho-N,N-dimethylethanolamine + S-adenosyl-L-methionine => 1,2-di-(9Z,12Z-octadecadienoyl)-sn-glycero-3-phosphocholine + S-adenosyl-L-homocysteine + H(+) [RHEA:70747] PMID:3182818
  1,2-di-(9Z,12Z,15Z-octadecatrienoyl)-sn-glycero-3-phosphoethanolamine + S-adenosyl-L-methionine => 1,2-di-(9Z,12Z,15Z-octadecatrienoyl)-sn-glycero-3-phospho-N-methylethanolamine + S-adenosyl-L-homocysteine + H(+) [RHEA:70751] PMID:3182818
  1,2-di-(9Z,12Z,15Z-octadecatrienoyl)-sn-glycero-3-phospho-N-methylethanolamine + S-adenosyl-L-methionine => 1,2-di-(9Z,12Z,15Z-octadecatrienoyl)-sn-glycero-3-phospho-N,N-dimethylethanolamine + S-adenosyl-L-homocysteine + H(+) [RHEA:70755] PMID:3182818
  1,2-di-(9Z,12Z,15Z-octadecatrienoyl)-sn-glycero-3-phospho-N,N-dimethylethanolamine + S-adenosyl-L-methionine => 1,2-di-(9Z,12Z,15Z-octadecatrienoyl)-sn-glycero-3-phosphocholine + S-adenosyl-L-homocysteine + H(+) [RHEA:70759] PMID:3182818
  1-hexadecanoyl-2-(4Z,7Z,10Z,13Z,16Z,19Z-docosahexaenoyl)-sn-glycero-3-phosphoethanolamine + S-adenosyl-L-methionine => 1-hexadecanoyl-2-(4Z,7Z,10Z,13Z,16Z,19Z-docosahexaenoyl)-sn-glycero-3-phospho-N-methylethanolamine + S-adenosyl-L-homocysteine + H(+) [RHEA:70763] PMID:3182818
  1-hexadecanoyl-2-(4Z,7Z,10Z,13Z,16Z,19Z-docosahexaenoyl)-sn-glycero-3-phospho-N-methylethanolamine + S-adenosyl-L-methionine => 1-hexadecanoyl-2-(4Z,7Z,10Z,13Z,16Z,19Z-docosahexaenoyl)-sn-glycero-3-phospho-N,N-dimethylethanolamine + S-adenosyl-L-homocysteine + H(+) [RHEA:70767] PMID:3182818
  1-hexadecanoyl-2-(4Z,7Z,10Z,13Z,16Z,19Z-docosahexaenoyl)-sn-glycero-3-phospho-N,N-dimethylethanolamine + S-adenosyl-L-methionine => 1-hexadecanoyl-2-(4Z,7Z,10Z,13Z,16Z,19Z-docosahexaenoyl)-sn-glycero-3-phosphocholine + S-adenosyl-L-homocysteine + H(+) [RHEA:70771] PMID:3182818
  Location: Endoplasmic reticulum membrane; Multi-pass membrane protein. Mitochondrion membrane; Multi-pass membrane protein
  Evidence for the pathway: curator inference (PMID:3680298)

Sub-pathway: phosphocholine from choline
Step 1 of 1: Choline kinase alpha, gene Chka, UniProt Q01134, EC 2.7.1.32, 2.7.1.82
  choline + ATP => phosphocholine + ADP + H(+) [RHEA:12837]
  ethanolamine + ATP => phosphoethanolamine + ADP + H(+) [RHEA:13069]
  L-tyrosyl-[protein] + ATP => O-phospho-L-tyrosyl-[protein] + ADP + H(+) [RHEA:10596]
  Location: Cytoplasm, cytosol. [Isoform 1]: Lipid droplet
  Function: Plays a key role in phospholipid biosynthesis by catalyzing the phosphorylation of free choline to phosphocholine, the first step in phosphatidylcholine biosynthesis. Also phosphorylates ethanolamine, thereby contributing to phosphatidylethanolamine biosynthesis. Has higher activity with choline.
  Function: [Isoform 1]: This isoform plays a key role in lipolysis of lipid droplets following glucose deprivation (By similarity). In response to glucose deprivation, phosphorylated by AMPK, promoting localization to lipid droplets (By similarity). Phosphorylation is followed by acetylation by KAT5, leading to dissociation of the homodimer into a monomer (By similarity). Monomeric CHKA isoform 1 is converted into a tyrosine-protein kinase, which phosphorylates lipid droplet structural proteins PLIN2 and PLIN3, leading to lipolysis of lipid droplets (By similarity).
  Evidence for the pathway: by similarity

Sub-pathway: phosphatidylcholine from phosphocholine
Step 1 of 2: Choline-phosphate cytidylyltransferase A, gene Pcyt1a, UniProt P19836, EC 2.7.7.15
  phosphocholine + CTP + H(+) => CDP-choline + diphosphate [RHEA:18997] PMID:12718547, PMID:19783652, PMID:2166941, PMID:24275660, PMID:639816, PMID:8185307, PMID:8381041
  Regulation: Interconverts between an inactive cytosolic form and an active membrane-bound form (PubMed:24275660). Activation involves disruption of an inhibitory interaction between helices at the base of the active site and the autoinhibitory (AI) region (PubMed:24275660). Activated by N-methylethanolamine (PubMed:8185307). Activated by oleic acid-containing phosphatidylcholine vesicles (PubMed:8381041).
  Location: Cytoplasm, cytosol. Membrane; Peripheral membrane protein. Endoplasmic reticulum membrane; Peripheral membrane protein. Nucleus
  Evidence for the pathway: experimental (PMID:12718547, PMID:19783652, PMID:2166941, PMID:24275660, PMID:639816, PMID:8185307, PMID:8381041)
Step 1 of 2: Choline-phosphate cytidylyltransferase B, gene Pcyt1b, UniProt Q9QZC4, EC 2.7.7.15
  phosphocholine + CTP + H(+) => CDP-choline + diphosphate [RHEA:18997]
  Location: Endoplasmic reticulum. Cytoplasm
  Evidence for the pathway: by similarity
Step 2 of 2: Choline/ethanolaminephosphotransferase 1, gene Cept1, UniProt Q6AXM5, EC 2.7.8.1, 2.7.8.2, 2.7.8.22
  CDP-ethanolamine + a 1,2-diacyl-sn-glycerol => a 1,2-diacyl-sn-glycero-3-phosphoethanolamine + CMP + H(+) [RHEA:32943]
  CDP-choline + a 1,2-diacyl-sn-glycerol => a 1,2-diacyl-sn-glycero-3-phosphocholine + CMP + H(+) [RHEA:32939]
  1-O-alkyl-2-acyl-sn-glycerol + CDP-choline => a 1-O-alkyl-2-acyl-sn-glycero-3-phosphocholine + CMP + H(+) [RHEA:36179]
  a 1-O-(1Z-alkenyl)-2-acyl-sn-glycerol + CDP-choline => a 1-O-(1Z-alkenyl)-2-acyl-sn-glycero-3-phosphocholine + CMP + H(+) [RHEA:36227]
  1,2-dioctanoyl-sn-glycerol + CDP-choline => 1,2-dioctanoyl-sn-glycero-3-phosphocholine + CMP + H(+) [RHEA:54232]
  1,2-didecanoyl-sn-glycerol + CDP-choline => 1,2-didecanoyl-sn-glycero-3-phosphocholine + CMP + H(+) [RHEA:54236]
  CDP-choline + 1,2-di-(9Z-octadecenoyl)-sn-glycerol => 1,2-di-(9Z-octadecenoyl)-sn-glycero-3-phosphocholine + CMP + H(+) [RHEA:54240]
  1-hexadecanoyl-2-(9Z-octadecenoyl)-sn-glycerol + CDP-choline => 1-hexadecanoyl-2-(9Z-octadecenoyl)-sn-glycero-3-phosphocholine + CMP + H(+) [RHEA:54244]
  CDP-ethanolamine + 1,2-di-(9Z-octadecenoyl)-sn-glycerol => 1,2-di-(9Z-octadecenoyl)-sn-glycero-3-phosphoethanolamine + CMP + H(+) [RHEA:54248]
  1-hexadecanoyl-2-(9Z-octadecenoyl)-sn-glycerol + CDP-ethanolamine => 1-hexadecanoyl-2-(9Z-octadecenoyl)-sn-glycero-3-phosphoethanolamine + CMP + H(+) [RHEA:54252]
  1-hexadecanoyl-2-(4Z,7Z,10Z,13Z,16Z,19Z-docosahexaenoyl)-sn-glycerol + CDP-choline => 1-hexadecanoyl-2-(4Z,7Z,10Z,13Z,16Z,19Z-docosahexaenoyl)-sn-glycero-3-phosphocholine + CMP + H(+) [RHEA:54332]
  1,2-di-(9Z-hexadecenoyl)-sn-glycerol + CDP-choline => 1,2-di-(9Z-hexadecenoyl)-sn-glycero-3-phosphocholine + CMP + H(+) [RHEA:54336]
  1,2-di-(9Z-hexadecenoyl)-sn-glycerol + CDP-ethanolamine => 1,2-di-(9Z-hexadecenoyl)-sn-glycero-3-phosphoethanolamine + CMP + H(+) [RHEA:54340]
  1-O-hexadecyl-2-acetyl-sn-glycerol + CDP-choline => 1-O-hexadecyl-2-acetyl-sn-glycero-3-phosphocholine + CMP + H(+) [RHEA:54348]
  1-O-hexadecyl-2-(5Z,8Z,11Z,14Z-eicosatetraenoyl)-sn-glycerol + CDP-choline => 1-O-hexadecyl-2-(5Z,8Z,11Z,14Z)-eicosatetraenoyl-sn-glycero-3-phosphocholine + CMP + H(+) [RHEA:54352]
  Cofactors: Mg(2+), Mn(2+)
  Location: Endoplasmic reticulum membrane; Multi-pass membrane protein. Nucleus membrane; Multi-pass membrane protein
  Function: Catalyzes both phosphatidylcholine and phosphatidylethanolamine biosynthesis from CDP-choline and CDP-ethanolamine, respectively. Involved in protein-dependent process of phospholipid transport to distribute phosphatidyl choline to the lumenal surface. Has a higher cholinephosphotransferase activity than ethanolaminephosphotransferase activity.
  Evidence for the pathway: by similarity
Step 2 of 2: Cholinephosphotransferase 1, gene Chpt1, UniProt Q66H21, EC 2.7.8.2
  CDP-choline + a 1,2-diacyl-sn-glycerol => a 1,2-diacyl-sn-glycero-3-phosphocholine + CMP + H(+) [RHEA:32939]
  1-octadecanoyl-2-(5Z,8Z,11Z,14Z-eicosatetraenoyl)-sn-glycerol + CDP-choline => 1-octadecanoyl-2-(5Z,8Z,11Z,14Z-eicosatetraenoyl)-sn-glycero-3-phosphocholine + CMP + H(+) [RHEA:54344]
  1-hexadecanoyl-2-(9Z-octadecenoyl)-sn-glycerol + CDP-choline => 1-hexadecanoyl-2-(9Z-octadecenoyl)-sn-glycero-3-phosphocholine + CMP + H(+) [RHEA:54244]
  1-hexadecanoyl-2-(4Z,7Z,10Z,13Z,16Z,19Z-docosahexaenoyl)-sn-glycerol + CDP-choline => 1-hexadecanoyl-2-(4Z,7Z,10Z,13Z,16Z,19Z-docosahexaenoyl)-sn-glycero-3-phosphocholine + CMP + H(+) [RHEA:54332]
  1,2-dioctanoyl-sn-glycerol + CDP-choline => 1,2-dioctanoyl-sn-glycero-3-phosphocholine + CMP + H(+) [RHEA:54232]
  Cofactors: Mg(2+), Mn(2+)
  Location: Golgi apparatus membrane; Multi-pass membrane protein
  Evidence for the pathway: by similarity

Pathway: phosphatidylcholine biosynthesis (phospholipid metabolism) in Rattus norvegicus (Rat).
